Reaction: S-Adenosyl-L-methionine + 5,8,13,13a-Tetrahydrocolumbamine <-> S-Adenosyl-L-homocysteine + Tetrahydropalmatine (SABIO-RK)

Coptis japonica: tetrahydrocolumbamine 2-O-methyltransferase (EC 2.1.1.89), Q8H9A8. Source: Molecular cloning of columbamine O-methyltransferase from cultured Coptis japonica cells (PMID 12423366).
  - 5,8,13,13a-Tetrahydrocolumbamine + S-Adenosyl-L-methionine => S-Adenosyl-L-homocysteine + Tetrahydropalmatine; rate law Michaelis-Menten; recombinant; pH 7.8, 30 °C; concentration(S-Adenosyl-L-methionine) 0.001 M, Vmax 2.1e-08 ± 7e-09 katal g^-1, Km(5,8,13,13a-Tetrahydrocolumbamine) 3.5e-05 ± 1.8e-05 M